SynGO synapse annotation of Rab35
GO-CAM causal activity model. Organism: Drosophila melanogaster.
Rationale: Rab35 functions together with its GAP, Skywalker, to regulate the sorting of synaptic vesicle membranes through synaptic endosomes via an ESCRT-dependent mechanism. In sky mutants, FM1-43 was observed to accumulate in RAB5- and synaptotagmin 1-containing, enlarged presynaptic cisternal-like structures in sky mutants after stimulation of SV exocytosis that is not observed in controls (Fig 2 and 3). Expression of a dominant negative version of Rab35 in sky mutants abolishes these structures and restores FM1-43 to a wildtype like distribution, indicating that Skywalker functions to regulate Rab35-mediate trafficking to these structures. Sorting of synaptic membranes as visualised by using an artificial chimeric version of synaptobrevin as ESCRT cargo revealed that levels of this cargo is significantly reduced as compared to wild type animals (Fig 7). Taken together, the results indicate that Rab35 is responsible for directing a subpopulation of synaptic vesicle proteins and membrane for sorting and/or degradation via synaptic endosomes.. Experimental description: Materials and Methods: "Larvae were dissected in HL-3, fixed for 20 min in 3.7% formaldehyde (5 min in Bouin's for anti-VGlut) and labeled with antibodies."
Gene products: Rab35

Annotated activities:
1. activity of Rab35 [PMID 21458671]
   part of: synaptic vesicle endosomal processing (occurs in neuromuscular junction) [PMID 21458671]